Methylmalonyl-CoA mutase, mitochondrial (gene MUT, UniProt P22033, HMDBP00257, locus 6p12.3); also called MCM, Methylmalonyl-CoA isomerase

Organism: Homo sapiens
Type: enzyme
EC: 5.4.99.2
Location: Mitochondrion matrix
General function: Involved in isomerase activity
Specific function: Involved in the degradation of several amino acids, odd-chain fatty acids and cholesterol via propionyl-CoA to the tricarboxylic acid cycle. MCM has different functions in other species.
Domains: B12-binding (PF02310), MM_CoA_mutase (PF01642)

Reactions:
Methylmalonyl-CoA = Succinyl-CoA (experimental data; R00833)

Pathways:
2-Methyl-3-Hydroxybutryl CoA Dehydrogenase Deficiency (SMP00137); 3-Hydroxy-3-Methylglutaryl-CoA Lyase Deficiency (SMP00138); 3-hydroxyisobutyric acid dehydrogenase deficiency (SMP00521); 3-hydroxyisobutyric aciduria (SMP00522); 3-Methylcrotonyl Coa Carboxylase Deficiency Type I (SMP00237); 3-Methylglutaconic Aciduria Type I (SMP00139); 3-Methylglutaconic Aciduria Type III (SMP00140); 3-Methylglutaconic Aciduria Type IV (SMP00141); Beta-Ketothiolase Deficiency (SMP00173); Glyoxylate and dicarboxylate metabolism (map00630); Isobutyryl-coa dehydrogenase deficiency (SMP00523); Isovaleric acidemia (SMP00524); Isovaleric Aciduria (SMP00238); Malonic Aciduria (SMP00198); Malonyl-coa decarboxylase deficiency (SMP00502); Maple Syrup Urine Disease (SMP00199); Methylmalonate Semialdehyde Dehydrogenase Deficiency (SMP00384); Methylmalonic Aciduria (SMP00200); Methylmalonic Aciduria Due to Cobalamin-Related Disorders (SMP00201); Propanoate metabolism (map00640); Propanoate metabolism (map00640); Propionic Acidemia (SMP00236); Threonine and 2-Oxobutanoate Degradation (SMP00452); Valine, leucine and isoleucine degradation (map00280); Valine, leucine and isoleucine degradation (map00280)

Associated metabolites:
Succinyl-CoA; R-Methylmalonyl-CoA; Cyanocobalamin (PMID 16281286, 16305240, 16813422, 17011224, 19904199); Cobalt; Cobalamin; Adenosylcobalamin; Hydroxocobalamin (PMID 36882, 11955068, 8741039, 18565, 7599160, 11752352); Methylmalonyl-CoA

Gene Ontology:
Biological process: short-chain fatty acid catabolic process; post-embryonic development; fatty acid beta-oxidation; homocysteine metabolic process
Cellular component: mitochondrial matrix
Function: cation binding; intramolecular transferase activity; methylmalonyl-coa mutase activity; isomerase activity; ion binding; metal ion binding; binding; catalytic activity; cobalamin binding; vitamin binding
Molecular function: methylmalonyl-CoA mutase activity; cobalamin binding; modified amino acid binding; metal ion binding
Process: metabolic process

References:
PMID 14574404, PMID 14702039, PMID 15489334, PMID 2567699, PMID 1980486, PMID 1977311, PMID 1670635, PMID 1351030, PMID 1346616, PMID 7912889, PMID 7909321, PMID 9285782, PMID 8990001, PMID 9452100, PMID 9554742, PMID 10923046, PMID 11350191, PMID 15643616, PMID 15781192, PMID 16281286